MNXR203561: reaction in the MetaNetX namespace

Reaction: thiohydroxamate + fumarate = S-[(2R)-succino]-(hydroxyimino)methanethiol
Mass and charge balanced.
Compounds:
- thiohydroxamate (MNXM1411891; chebi:231920), CH3NOS, charge 0, SMILES [H]ON([H])C([H])=S
- fumarate (MNXM737340; chebi:29806), C4H2O4, charge -2, SMILES O=C([O-])/C=C/C(=O)[O-]
- S-[(2R)-succino]-(hydroxyimino)methanethiol (MNXM1411935; chebi:232023), C5H5NO5S, charge -2, SMILES O=C([O-])C[C@@H](SC=NO)C(=O)[O-]

The same reaction in each source database:
- Rhea 82391: S-[(2R)-succino]-(hydroxyimino)methanethiol = thiohydroxamate + fumarate
